A drug

## Properties
* Formula: C17H25NO2
* Exact mass: 275.1885
* Mol weight: 275.3859

## Efficacy
* Analgesic (narcotic), Opioid receptor agonist

## Class
* Analgesic
* DG01984  Opioid analgesics

This drug is Proheptazine (INN).
KEGG drug D12677

## Classification
* Drug groups > Analgesic > DG01984  Opioid analgesics
* Narcotics and psychotropics in Japan [br08308.html] > Narcotics by Control Act Article 2 Table 1 (74 substances)

## Cross-references
* CAS: 77-14-5
